Ortholog: 4-hydroxyisophthalate hydroxylase
KEGG ortholog K20218
Symbol: hipH

[Reactions catalysed]
  4-Hydroxyisophthalate + Oxygen + NADH + H+ <=> 3,4-Dihydroxybenzoate + H2O + NAD+ + CO2 (R11197)
  4-Hydroxyisophthalate + Oxygen + NADPH + H+ <=> 3,4-Dihydroxybenzoate + H2O + NADP+ + CO2 (R11198)

[Pathways]
  Toluene degradation (map00623)
  Microbial metabolism in diverse environments (map01120)

[Cross-references]
  COG: COG0654

[References]
  Chao HJ et al. HipH Catalyzes the Hydroxylation of 4-Hydroxyisophthalate to Protocatechuate in 2,4-Xylenol Catabolism by Pseudomonas putida NCIMB 9866. Appl Environ Microbiol 82:724-31 (2016) doi:10.1128/AEM.03105-15
